Candidate Homo sapiens genes, from OCR of the figure and alias matching: CRKL, CRK, CBLC, BCL2, CYCS, CASP9, SKP2, BAD, EGFR, FLT3, PTK2, AKT3, NFKBIA, PDGFA, PDGFB, GRB2, DVL2, MDM2, MTOR, SOS2, MYC, NRAS, HRAS, KRAS, BRAF, ARAF, MAPK3, FOS, RALGDS, KITLG, KIT

Caption: “KEGG Pathways in cancer” signaling pathway shown as an interacting network. This pathway was hyperactivated in the patient’s tumor tissue. Green arrows indicate activation, red arrows–inhibition. Transcript nodes are shown in ovals. The color depth of transcript nodes reflects the extent of node activation (logarithms of the case-to-normal (CNR) expression rate for each node, in which “normal” is a geometric average between expression levels in normal tissue samples). Molecular targets of regorafenib are indicated by black arrows. Visualization was implemented using Oncobox software. The PI3Ks-AKT signaling axis is marked in blue ellipse.
Paper: RNA Sequencing for Personalized Treatment of Metastatic Leiomyosarcoma: Case Report. Alexander Seryakov, et al. Front Oncol. 2021;11:666001. PMC8435728, F4
Pathway figure: RNA Sequencing for Personalized Treatment of Metastatic Leiomyosarcoma: Case Report
